Pathway figure: Mevalonate pathway and inhibition of farnesyl diphosphate synthase by bisphosphonates
Paper: Can Zoledronic Acid be Beneficial for Promoting Tumor Response in Breast Cancer Patients Treated with Neoadjuvant Chemotherapy?. Ayoub Charehbili, et al. J Clin Med. 2013 Dec;2(4):188-200. PMC4470143, F1
